A KEGG organism pathway
Organism: Homo sapiens (human) (Eukaryotes > Animals > Mammals > Primates)

[Reactions]
* Caffeine => 1,7-Dimethylxanthine. Caffeine + NADPH + Oxygen + H+ <=> 1,7-Dimethylxanthine + NADP+ + Formaldehyde + H2O (R07939, EC 1.14.14.1). Catalysed by cytochrome P450 family 1 subfamily A2: CYP1A2 (1544).
* 1-Methylxanthine => 1-Methyluric acid. 1-Methylxanthine + H2O + Oxygen <=> 1-Methyluric acid + Hydrogen peroxide (R07942, EC 1.17.3.2). Catalysed by xanthine dehydrogenase/oxidase: XDH (7498).
* 1,7-Dimethylxanthine <=> 5-Acetylamino-6-formylamino-3-methyluracil (R07940, EC 2.3.1.5). Catalysed by arylamine N-acetyltransferase: NAT2 (10), NAT1 (9).
* 1,7-Dimethylxanthine <=> 1-Methylxanthine (R07943, EC 1.14.14.1). Catalysed by cytochrome P450 family 1 subfamily A2: CYP1A2.
* 1,7-Dimethylxanthine <=> 1,7-Dimethyluric acid (R07945, EC 1.14.14.1, 1.14.14.-). Catalysed by cytochrome P450 family 1 subfamily A2: CYP1A2; cytochrome P450 family 2 subfamily A6: CYP2A6 (1548), CYP2A7 (1549).
* 1,7-Dimethylxanthine => 1,7-Dimethyluric acid. 1,7-Dimethylxanthine + Oxygen + H2O <=> 1,7-Dimethyluric acid + Hydrogen peroxide (R07977, EC 1.17.3.2). Catalysed by xanthine dehydrogenase/oxidase: XDH.
* Theobromine => 3,7-Dimethyluric acid. Theobromine + H2O + Oxygen <=> 3,7-Dimethyluric acid + Hydrogen peroxide (R07978, EC 1.17.3.2). Catalysed by xanthine dehydrogenase/oxidase: XDH.
* 7-Methylxanthine => 7-Methyluric acid. 7-Methylxanthine + Oxygen + H2O <=> 7-Methyluric acid + Hydrogen peroxide (R07979, EC 1.17.3.2). Catalysed by xanthine dehydrogenase/oxidase: XDH.

[Compounds on the reference map, across all species]
Glyoxylate; Xanthine; Xanthosine; Theophylline; Theobromine; Caffeine; 1,7-Dimethylxanthine; 7-Methylxanthosine; 7-Methylxanthine; 7-Methyluric acid; 1,7-Dimethyluric acid; 3-Methylxanthine; 1-Methylxanthine; 1-Methyluric acid; 3,7-Dimethyluric acid; 1,3,7-Trimethyluric acid; 3,6,8-Trimethylallantoin; N-Methylurea; N,N'-Dimethylurea; 5-Acetylamino-6-formylamino-3-methyluracil; 5-Acetylamino-6-amino-3-methyluracil; 1,3,7-Trimethyl-5-hydroxyisourate

Name of this pathway: Caffeine metabolism - Homo sapiens (human)
KEGG pathway hsa00232
Class: Metabolism > Biosynthesis of other secondary metabolites

[Drugs]
* Topiroxostat (JAN/INN)

[Related pathways]
* Purine metabolism; Glyoxylate and dicarboxylate metabolism

[References]
* Madyastha KM and Sridhar GR. A novel pathway for the metabolism of caffeine by a mixed culture consortium. Biochem Biophys Res Commun 249:178-81 (1998) PMID:9705852
* Mazzafera P. Catabolism of caffeine in plants and microorganisms. Front Biosci 9:1348-59 (2004) doi:10.2741/1339
* Nyeki A et al. Extractionless method for the simultaneous high-performance liquid chromatographic determination of urinary caffeine metabolites for N-acetyltransferase 2, cytochrome P450 1A2 and xanthine oxidase activity assessment. J Chromatogr B Biomed Sci Appl 755:73-84 (2001) doi:10.1016/S0378-4347(00)00616-2
* Ashihara H and Crozier A. Caffeine: a well known but little mentioned compound in plant science. Trends Plant Sci 6:407-13 (2001) doi:10.1016/S1360-1385(01)02055-6
* Yoneyama N et al. Substrate specificity of N-methyltransferase involved in purine alkaloids synthesis is dependent upon one amino acid residue of the enzyme. Mol Genet Genomics 275:125-35 (2006) doi:10.1007/s00438-005-0070-z
